Protein: SNAPIN (SNAP associated protein)
Species: Homo sapiens
Database: PhosphoSitePlus regulatory sites
Protein type: Vesicle
UniProt: O95295

Modified sites with a known effect (2):
- S50 phosphorylation: HVHAVREsQVELREQ | domain Snapin_Pallidin | function: molecular association, regulation | process: neural plasticity; exocytosis, induced | protein binding: RAPGEF4 (induced); VAMP2 (induced); TMEM27 (induced); SNAP-25 (induced) | PMID 15269257; 21356520
- T117 phosphorylation: NHSVAKEtARRRAML | function: molecular association, regulation | process: exocytosis, inhibited | protein binding: SNAP-25 (disrupted) | PMID 23949442
